EBNA1BP2: pathway-derived functional interactions
Reactome functional interaction network. Organism: Homo sapiens.

EBNA1BP2 acts on [activation] PELP1, SENP3, TEX10, WDR18.
EBNA1BP2 is functionally linked, without direction, to [same complex, same reaction] PES1.
EBNA1BP2 is functionally linked, without direction, to [same complex] DDX21, GNL3.
EBNA1BP2 is functionally linked, without direction, to [same reaction] BOP1, LAS1L, NOL9, WDR12.